Reaction: diphosphate + a 2-acyl-4-prenylphloroglucinol = dimethylallyl diphosphate + a 2-acylphloroglucinol
Not balanced or not checked.
Compounds:
- diphosphate (MNXM11; chebi:33019), HO7P2, charge -3, SMILES [H]OP(=O)([O-])OP(=O)([O-])[O-]
- a 2-acyl-4-prenylphloroglucinol (MNXM162642; chebi:134371), C12H12O4*, charge -1, SMILES [*]C(=O)C1=C(O)C=C(O)C(CC=C(C)C)=C1[O-]
- dimethylallyl diphosphate (MNXM132; chebi:57623), C5H9O7P2, charge -3, SMILES CC(C)=CCOP(=O)([O-])OP(=O)([O-])[O-]
- a 2-acylphloroglucinol (MNXM727323; chebi:134386), C7H4O4*, charge -1, SMILES [*]C(=O)C1=C(O)C=C(O)C=C1[O-]

The same reaction in each source database:
- KEGG: Dimethylallyl diphosphate + 2-Acylphloroglucinol <=> Diphosphate + 2-Acyl-4-prenylphloroglucinol
- MetaCyc: prenyl diphosphate + a 2-acylphloroglucinol => diphosphate + a 2-acyl-4-prenylphloroglucinol + H+
- Rhea: a 2-acylphloroglucinol + dimethylallyl diphosphate = a 2-acyl-4-prenylphloroglucinol + diphosphate
- ModelSEED: DMAPP + CPD-19786 = PPi + H+ + CPD-19787

Names: dimethylallyl-diphosphate:2-acylphloroglucinol 4-dimethylallyltransferase; 2-acylphloroglucinol 4-prenyltransferase
EC numbers: 2.5.1.136 (2-acylphloroglucinol 4-prenyltransferase)
Source identifiers: KEGG R11609, MetaCyc RXN-18443, Rhea 51752, ModelSEED rxn42539
MetaNetX MNXR169739
